AMP biosynthesis via de novo pathway in Cereibacter sphaeroides (strain ATCC 17023 / DSM 158 / JCM 6121 / CCUG 31486 / LMG 2827 / NBRC 12203 / NCIMB 8253 / ATH 2.4.1.) (Rhodobacter sphaeroides)

Class: Purine metabolism

Sub-pathway: AMP from IMP
Step 1 of 2: Adenylosuccinate synthetase, gene purA (RHOS4_19730), UniProt Q3J0Z3, EC 6.3.4.4
  IMP + L-aspartate + GTP = N(6)-(1,2-dicarboxyethyl)-AMP + GDP + phosphate + 2 H(+) [RHEA:15753]
  Cofactors: Mg(2+)
  Location: Cytoplasm
  Evidence for the pathway: by sequence model
